Curated chemical-gene interactions, Comparative Toxicogenomics Database
Organism: Rattus norvegicus

Interactions in context:
- the compound inhibits the reaction [ALB protein modified form inhibits the reaction [Glucose results in increased phosphorylation of RELA protein]] (PMID 27415824)
- the compound inhibits the reaction [ALB protein modified form inhibits the reaction [Glucose results in increased secretion of INS1 protein]] (PMID 27415824)
- the compound inhibits the reaction [ALB protein modified form results in increased expression of CCL5 mRNA] (PMID 27415824)
- the compound inhibits the reaction [ALB protein modified form results in increased expression of IL1B mRNA] (PMID 27415824)
- the compound inhibits the reaction [ALB protein modified form results in increased expression of IL6 mRNA] (PMID 27415824)
- the compound inhibits the reaction [ALB protein modified form results in increased expression of IL6 protein] (PMID 27415824)
- the compound inhibits the reaction [HMGB1 protein results in increased expression of CCL5 mRNA] (PMID 27415824)
- the compound inhibits the reaction [HMGB1 protein results in increased expression of IL1B mRNA] (PMID 27415824)
- the compound inhibits the reaction [HMGB1 protein results in increased expression of IL6 mRNA] (PMID 27415824)
- the compound inhibits the reaction [HMGB1 protein results in increased expression of IL6 protein] (PMID 27415824)

Compound: MK615 extract (MeSH C517469)
